Ortholog: Mastadenovirus packaging protein 3
KEGG ortholog K26013
Symbol: L1

Pathways:
- Virion - Adenovirus (map03267)

Functional classification:
- KEGG Orthology (KO) > Brite Hierarchies > Viral protein families > Viral proteins
- Viral proteins > dsDNA viruses > Human adenovirus

References:
- Ishiko H et al. Novel human adenovirus causing nosocomial epidemic keratoconjunctivitis. J Clin Microbiol 46:2002-8 (2008) PMID:18385435
- Perez-Romero P et al. Dependence of the encapsidation function of the adenovirus L1 52/55-kilodalton protein on its ability to bind the packaging sequence. J Virol 80:1965-71 (2006) PMID:16439552
